1-Methyl-3-isobutylxanthine
Bos taurus, Comparative Toxicogenomics Database, MeSH D015056

Effects on cell and tissue processes:
- 1-Methyl-3-isobutylxanthine results in increased cAMP biosynthetic process, in Aorta, Endothelial Cells, Cells, Cultured (PMID 22488414)
- [INS protein co-treated with Dexamethasone co-treated with 1-Methyl-3-isobutylxanthine] results in increased fat cell differentiation, in 3T3-L1 Cells, Adipocytes (PMID 31009676)
- [INS protein co-treated with Dexamethasone co-treated with 1-Methyl-3-isobutylxanthine] results in increased lipid droplet formation, in 3T3-L1 Cells, Adipocytes (PMID 31009676)
